Reaction: 2 NADH (MNXM10) + L-dopa (MNXM279) = NH4(+) (MNXM729302) + 3-(2,3-dihydroxyphenyl)propanoate (MNXM826) + 2 NAD(+) (MNXM8)
Not balanced or not checked.
Compounds:
- NADH (MNXM10; chebi:57945), C21H27N7O14P2, charge -2, SMILES NC(=O)C1=CN([C@@H]2O[C@H](COP(=O)([O-])OP(=O)([O-])OC[C@H]3O[C@@H](N4C=NC5=C4N=CN=C5N)[C@H](O)[C@@H]3O)[C@@H](O)[C@H]2O)C=CC1
- L-dopa (MNXM279; chebi:57504), C9H11NO4, charge 0, SMILES [NH3+][C@@H](CC1=CC=C(O)C(O)=C1)C(=O)[O-]
- NH4(+) (MNXM729302; chebi:28938), H4N, charge 1, SMILES [H][N+]([H])([H])[H]
- 3-(2,3-dihydroxyphenyl)propanoate (MNXM826; chebi:46951), C9H9O4, charge -1, SMILES O=C([O-])CCC1=C(O)C(O)=CC=C1
- NAD(+) (MNXM8; chebi:57540), C21H26N7O14P2, charge -1, SMILES NC(=O)C1=CC=C[N+]([C@@H]2O[C@H](COP(=O)([O-])OP(=O)([O-])OC[C@H]3O[C@@H](N4C=NC5=C4N=CN=C5N)[C@H](O)[C@@H]3O)[C@@H](O)[C@H]2O)=C1

The same reaction in each source database:
- ModelSEED: 2 NADH + L-Dopa = 2 NAD + NH3 + 2,3-Dihydroxyphenylpropanoate

Names: 3,4-dihydroxy-L-phenylalanine ammonia-lyase (3,4-dihydroxyphenylpropanoate-forming); 3,4-dihydroxyphenylalanine reductive deaminase; 4.3.1.22-RXN.c; DOPA-reductive deaminase; DOPARDA; reductive deaminase
EC numbers: 4.3.1.22 (3,4-dihydroxyphenylalanine reductive deaminase)
Source identifiers: ModelSEED rxn18961
MetaNetX MNXR175224
